MNXR121921: myo-inositol-trisphosphate phosphohydrolase

Reaction: 1D-myo-inositol 1,2-bisphosphate + phosphate = 1D-myo-inositol 1,2,6-trisphosphate + H2O
Mass and charge balanced.
Compounds:
- 1D-myo-inositol 1,2-bisphosphate (MNXM7253; chebi:195539), C6H10O12P2, charge -4, SMILES O=P([O-])([O-])O[C@@H]1[C@H](O)[C@@H](O)[C@H](O)[C@@H](O)[C@@H]1OP(=O)([O-])[O-]
- phosphate (MNXM9; chebi:43474), HO4P, charge -2, SMILES [H]OP(=O)([O-])[O-]
- 1D-myo-inositol 1,2,6-trisphosphate (MNXM8505; chebi:195537), C6H9O15P3, charge -6, SMILES O=P([O-])([O-])O[C@@H]1[C@H](OP(=O)([O-])[O-])[C@H](O)[C@@H](O)[C@H](O)[C@H]1OP(=O)([O-])[O-]
- H2O (WATER; mnx:WATER), H2O, charge 0, SMILES [H]O[H]
EC numbers: 3.1.3.62 (multiple inositol-polyphosphate phosphatase)

The same reaction in each source database:
- KEGG R13245 (myo-inositol-trisphosphate phosphohydrolase): 1D-myo-Inositol 1,2,6-trisphosphate + H2O <=> 1D-myo-Inositol 1,2-bisphosphate + Orthophosphate
- MetaCyc RXN-7245: D-myo-inositol (1,2,6) trisphosphate + H2O => D-myo-inositol (1,2) bisphosphate + phosphate
- Rhea 77131: 1D-myo-inositol 1,2,6-trisphosphate + H2O = 1D-myo-inositol 1,2-bisphosphate + phosphate
- ModelSEED rxn24269 (RXN-7245.c): H2O + 1D-myo-inositol (1,2,6) trisphosphate = Phosphate + 1D-myo-inositol (1,2) biphosphate
- ModelSEED rxn30890 (RXN-7245; reac_916): H2O + 1D-myo-inositol (1,2,6) trisphosphate = Phosphate + 1D-myo-inositol (1,2) biphosphate
